Relations of Homo sapiens SPATA17 in Comparative Toxicogenomics Database, through Pathway Commons
This database curates links between chemicals and genes. Its gene-to-gene pairs are inferred by rule, often only because both genes are linked to the same chemical, so the cited papers may not show a direct effect.

SPATA17 has its expression controlled by EGF [PMID 24758408].
SPATA17 is affected by 17beta-estradiol [PMID 24758408, 31614463, 32622090]; 5-aza-2'-deoxycytidine [PMID 23300844]; O-methyleugenol [PMID 32234424]; S-(1,2-dichlorovinyl)-L-cysteine [PMID 35811015]; aflatoxin B1 [PMID 22100608, 27153756]; amiodarone [PMID 19774075]; bisphenol A [PMID 31715268]; butanal [PMID 26079696]; cisplatin [PMID 23300844, 27392435]; cyclosporin A [PMID 20106945]; malathion [PMID 37047231]; melphalan [PMID 22363485]; methylmercury chloride [PMID 28001369]; pentanal [PMID 26079696]; permethrin [PMID 37047231]; silicon dioxide [PMID 25895662]; sodium arsenite [PMID 34032870]; sulforaphane [PMID 31838189]; vorinostat [PMID 27188386].